Ligand: garcinoic acid
Type: natural product

Targets:
Pregnane X receptor [NR1I2] (agonist; pKd 6.5; human; PMID 32160459)
Pregnane X receptor [NR1I2] (agonist, selective; pEC50 5.9; human; PMID 32160459)